Data on one enzyme class from the literature (BRENDA)
Substrates and products in Pseudomonas putida: D-2-hydroxybutyrate + ubiquinone-10 -> 2-oxobutyrate + ubiquinol-10 [Jiang 2017a, Jiang 2017b]; D-glycerate + ubiquinone-10 -> ? + ubiquinol-10 [Jiang 2017a, Jiang 2017b]; D-lactate + 3-(4,5-dimethylthiazol-2-yl)-2,5-diphenyltetrazolium bromide -> pyruvate + reduced 3-(4,5-dimethylthiazol-2-yl)-2,5-diphenyltetrazolium bromide [Jiang 2017a, Jiang 2017b]; D-lactate + ubiquinone-10 -> pyruvate + ubiquinol-10 [Jiang 2017a, Jiang 2017b]; L-lactate + 3-(4,5-dimethylthiazol-2-yl)-2,5-diphenyltetrazolium bromide -> pyruvate + reduced 3-(4,5-dimethylthiazol-2-yl)-2,5-diphenyltetrazolium bromide [Jiang 2017a, Jiang 2017b]; L-lactate + ubiquinone-10 -> pyruvate + ubiquinol-10 [Jiang 2017a, Jiang 2017b]; the enzyme exhibits narrow substrate specificity. No activity with D-2-hydroxybutyrate, L-2-hydroxybutyrate, D-mandelate, L-mandelate, D-3-phenyllactate, D-glycerate, L-glycerate, DL-2-hydroxyisocaproate, and DL-2-hydroxyoctanoate, with 3-(4,5-dimethylthiazol-2-yl)-2,5-diphenyltetrazolium bromide as an electron acceptor [Jiang 2017a, Jiang 2017b]
Cofactors in Pseudomonas putida: FAD (the enzyme contains a flavin adenine dinucleotide (FAD)-containing dehydrogenase domain. Compared to the intact enzyme, the FAD-containing dehydrogenase domain shows increased catalytic efficiency with cytochrome c as the electron acceptor, but it completely loses the ability to use coenzyme Q10. The FAD containing dehydrogenase domain is no longer associated with the cell membrane, and it can not support the utilization of D-lactate as a carbon source) [Jiang 2017a, Jiang 2017b]; Fe-S center (the enzyme contains an Fe-S oxidoreductase domain. The Fe-S oxidoreductase domain functions as an electron transfer component to facilitate the utilization of quinone as an electron acceptor by the enzyme (Fe-S D-iLDH), and it helps the enzyme associate with the cell membrane) [Jiang 2017a, Jiang 2017b]
Metals and ions in Pseudomonas putida: K+ (5 mM, slightly positive effect) [Jiang 2017a, Jiang 2017b]
Inhibitors (-) in Pseudomonas putida: antimycin A (inhibits electron transfer from quinone to cytochrome c) [Jiang 2017a, Jiang 2017b]; Ba2+ (5 mM, partial inhibition of activity) [Jiang 2017a, Jiang 2017b]; Ca2+ (5 mM, partial inhibition of activity) [Jiang 2017a, Jiang 2017b]; Cd2+ (5 mM, complete inhibition of activity) [Jiang 2017a, Jiang 2017b]; Co2+ (5 mM, complete inhibition of activity) [Jiang 2017a, Jiang 2017b]; Cu2+ (5 mM, complete inhibition of activity) [Jiang 2017a, Jiang 2017b]; EDTA (5 mM, partial inhibition of activity) [Jiang 2017a, Jiang 2017b]; Fe2+ (5 mM, complete inhibition of activity) [Jiang 2017a, Jiang 2017b]; Mg2+ (5 mM, partial inhibition of activity) [Jiang 2017a, Jiang 2017b]; Mn2+ (5 mM, complete inhibition of activity) [Jiang 2017a, Jiang 2017b]; NaN3 (inhibits electron transfer from cytochrome c to molecular oxygen) [Jiang 2017a, Jiang 2017b]; Ni2+ (5 mM, partial inhibition of activity) [Jiang 2017a, Jiang 2017b]; Zn2+ (5 mM, complete inhibition of activity) [Jiang 2017a, Jiang 2017b]
KM in Pseudomonas putida: 0.0041 mM for Ubiquinone-10 (pH 7.4, 30°C) [Jiang 2017a, Jiang 2017b]; 0.048 mM for 3-(4,5-dimethylthiazol-2-yl)-2,5-diphenyltetrazolium bromide (pH 7.4, 30°C) [Jiang 2017a, Jiang 2017b]; 0.057 mM for D-lactate (pH 7.4, 30°C) [Jiang 2017a, Jiang 2017b]; 0.1 mM for D-2-hydroxybutyrate (pH 7.4, 30°C) [Jiang 2017a, Jiang 2017b]; 1.04 mM for L-lactate (pH 7.4, 30°C) [Jiang 2017a, Jiang 2017b]; 1.38 mM for D-glycerate (pH 7.4, 30°C) [Jiang 2017a, Jiang 2017b]
kcat in Pseudomonas putida: 2.4 s-1 for Ubiquinone-10 (pH 7.4, 30°C) [Jiang 2017a, Jiang 2017b]; 8 s-1 for D-glycerate (pH 7.4, 30°C) [Jiang 2017a, Jiang 2017b]; 9.5 s-1 for L-lactate (pH 7.4, 30°C) [Jiang 2017a, Jiang 2017b]; 66 s-1 for D-2-hydroxybutyrate (pH 7.4, 30°C) [Jiang 2017a, Jiang 2017b]; 120 s-1 for D-lactate (pH 7.4, 30°C) [Jiang 2017a, Jiang 2017b]; 128 s-1 for 3-(4,5-dimethylthiazol-2-yl)-2,5-diphenyltetrazolium bromide (pH 7.4, 30°C) [Jiang 2017a, Jiang 2017b]
kcat/KM in Pseudomonas putida: 0.59 mM-1 s-1 for Ubiquinone-10 (pH 7.4, 30°C) [Jiang 2017b]; 6 mM-1 s-1 for D-glycerate (pH 7.4, 30°C) [Jiang 2017b]; 9 mM-1 s-1 for L-lactate (pH 7.4, 30°C) [Jiang 2017b]; 660 mM-1 s-1 for D-2-hydroxybutyrate (pH 7.4, 30°C) [Jiang 2017b]; 2100 mM-1 s-1 for D-lactate (pH 7.4, 30°C) [Jiang 2017b]; 2700 mM-1 s-1 for 3-(4,5-dimethylthiazol-2-yl)-2,5-diphenyltetrazolium bromide (pH 7.4, 30°C) [Jiang 2017b]
Localisation in Pseudomonas putida: membrane (membrane-associated) [Jiang 2017a, Jiang 2017b]
Subunits in Pseudomonas putida: monomer (1 * 100000, SDS-PAGE) [Jiang 2017a, Jiang 2017b]
Molecular weight in Pseudomonas putida: 118000 Da (gel filtration) [Jiang 2017a, Jiang 2017b]
Cloning in Pseudomonas putida: heterologously expressed in Escherichia coli C43(DE3) as a His-tagged protein [Jiang 2017a, Jiang 2017b]
kcat/KM Value [1/(mM*s)] in Pseudomonas putida: 0.59 (pH 7.4, 30°C) [Jiang 2017a]; 6 (pH 7.4, 30°C) [Jiang 2017a]; 9 (pH 7.4, 30°C) [Jiang 2017a]; 660 (pH 7.4, 30°C) [Jiang 2017a]; 2100 (pH 7.4, 30°C) [Jiang 2017a]; 2700 (pH 7.4, 30°C) [Jiang 2017a]
Substrates and products in Oryctolagus cuniculus: D-lactate + oxidized 2,6-dichloroindophenol -> pyruvate + reduced 2,6-dichloroindophenol [Cammack 1969]; D-lactate + ubiquinone -> pyruvate + ubiquinol (the rate with 0.06 mM ubiquinone is 72% of the rate with 2,6-dichloroindophenol) [Cammack 1969]; D-lactate + 2,6-dichlorophenol-indophenol -> pyruvate + reduced 2,6-dichlorophenol-indophenol (ordered mechanism, first D-lactate and then 2,6-dichlorophenol-indophenol bind to the enzyme to form a ternary complex, from which pyruvate and reduced 2,6-dichlorophenol-indophenol dissociate in that oder) [Cammack 1970]
Cofactors in Oryctolagus cuniculus: FAD (the purified enzyme has a spectrum typical of a flavoprotein. The change induced in the spectrum on addition of D-malate or D-lactate suggests the formation of a flavin semiquinone. Flavin can be removed by treatment with acid ammonium sulfate, and activity can be restored to the inactive apoenzyme by addition of FAD, but not of FMN or riboflavin) [Cammack 1969]
Inhibitors (-) in Oryctolagus cuniculus: oxalate [Cammack 1969]; oxaloacetate [Cammack 1969]; oxalate (competitive) [Cammack 1970]
Localisation in Oryctolagus cuniculus: mitochondrion [Cammack 1969]
Source tissue in Oryctolagus cuniculus: kidney (cortex) [Cammack 1969]; kidney [Cammack 1970]
Molecular weight in Oryctolagus cuniculus: 95000 Da (combination of gel filtration data and the sedimentation coefficient) [Cammack 1969]; 102000 Da (gel filtration) [Cammack 1969]
pH optimum in Oryctolagus cuniculus: 8.6 (assay at) [Cammack 1969]
Temperature optimum in Oryctolagus cuniculus: 30 °C (assay at) [Cammack 1969]
pH stability in Oryctolagus cuniculus: 4.8 (20°C, 30 min, stable above pH 10.5 or below pH 4.8) [Cammack 1969]; 5.5-10 (20°C, 30 min, stable) [Cammack 1969]; 7.3 (unstable above 55°C) [Cammack 1969]; 10.5 (20°C, 30 min, stable above pH 10.5 or below pH 4.8) [Cammack 1969]
Thermal stability in Oryctolagus cuniculus: 20 °C (pH 5.5-10, 30 min, stable) [Cammack 1969]; 62 °C (pH 7.3, activity decreases by 79% in 10 min, in the presence of 1 mM oxalate the decrease is 5%) [Cammack 1969]
Storage in Oryctolagus cuniculus: 4°C, 50 mM Tris-chloride buffer, pH 8-0, in the dark, stable for several weeks [Cammack 1969]; 4°C, as a precipitate in 32% (w/v) ammonium sulfate solution in 50 mM Tris-chloride buffer, pH 8.0, stable for several months [Cammack 1969]
Cofactors in Corynebacterium glutamicum: FAD (bound cofactor) [Kato 2010]; quinone [Kato 2010]
Function in Corynebacterium glutamicum: physiological function (inactivation results in loss of the ability to grow with D-lactate. Heterologous expression in Corynebacterium efficiens enables this species to grow with D-lactate as sole carbon source) [Kato 2010]
Cloning in Corynebacterium glutamicum: expression in Escherichia coli [Kato 2010]

Enzyme: EC 1.1.5.10: D-2-hydroxyacid dehydrogenase (quinone).
Synonyms: (R)-2-hydroxy acid dehydrogenase, (R)-2-hydroxy-acid:(acceptor) 2-oxidoreductase, D-lactate dehydrogenase, DLD, Fe-S D-iLDH, lldE, NAD-independent D-lactate dehydrogenase
MetaCyc pathways: 2-chloroacrylate degradation I; D-lactate to cytochrome bo oxidase electron transfer
Protein in Pseudomonas putida: dld2 (Q88DT2) [Jiang 2017a, Jiang 2017b]
Names used in Pseudomonas putida: Fe-S D-iLDH [Jiang 2017a, Jiang 2017b]; lldE [Jiang 2017a, Jiang 2017b]; NAD-independent D-lactate dehydrogenase [Jiang 2017a, Jiang 2017b]
Protein in Oryctolagus cuniculus: studied in [Cammack 1969, Cammack 1970]
Names used in Oryctolagus cuniculus: (R)-2-hydroxy acid dehydrogenase [Cammack 1969]; (R)-2-hydroxy-acid:(acceptor) 2-oxidoreductase [Cammack 1969]; D-lactate dehydrogenase (ambiguous) [Cammack 1969]
Protein in Corynebacterium glutamicum: dld (Q8NRY8) [Kato 2010]
Names used in Corynebacterium glutamicum: DLD [Kato 2010]
Protein in Corynebacterium glutamicum DSM 20300: dld (Q8NRY8) [Kato 2010]

References:
[Cammack 1969] Cammack, R. Assay, purification and properties of mammalian D-2-hydroxy acid dehydrogenase (1969), Biochem. J., 115, 55-64.
[Cammack 1970] Cammack, R. Mammalian D-2-hydroxy acid dehydrogenase. Effect of inhibitors and reaction sequence (1970), Biochem. J., 118, 405-408.
[Kato 2010] Kato, O.; Youn, J.; Stansen, K.; Matsui, D.; Oikawa, T.; Wendisch, V. Quinone-dependent D-lactate dehydrogenase Dld (Cg1027) is essential for growth of Corynebacterium glutamicum on D-lactate (2010), BMC Microbiol., 10, 321.
[Jiang 2017a] Jiang, T.; Guo, X.; Yan, J.; Zhang, Y.; Wang, Y.; Zhang, M.; Sheng, B.; Ma, C.; Xu, P.; Gao, C. A bacterial multidomain NAD-independent D-lactate dehydrogenase utilizes flavin adenine dinucleotide and Fe-S clusters as cofactors and quinone as an electron acceptor for D-lactate oxidization (2017), J. Bacteriol., 199, e00342 .
[Jiang 2017b] Jiang, T.; Guo, X.; Yan, J.; Zhang, Y.; Wang, Y.; Zhang, M.; Sheng, B.; Ma, C.; Xu, P.; Gao, C. A bacterial multidomain NAD-independent D-lactate dehydrogenase utilizes flavin adenine dinucleotide and Fe-S clusters as cofactors and quinone as an electron acceptor for D-lactate oxidization (2017), J. Bacteriol., 199, e00342-17 .